Phenethylamine (cpd03161) in ModelSEED biochemistry

formula C8H12N, charge 1, mass 122.0; SMILES [NH3+]CCc1ccccc1; InChIKey BHHGXPLMPWCGHP-UHFFFAOYSA-O

Synonyms: 2-Phenylethylamine; 2-phenylethanaminium; 2-phenylethylamine; 2-phenylethylammonium; Phenethyl-ammonium; Phenylethylamine; b-phenylethylamine; beta-Phenylethylamine

KEGG C05332; MetaCyc PHENYLETHYLAMINE; ChEBI 225237; BiGG peamn

Formed in:
- L-Phenylalanine + H+ => CO2 + Phenethylamine (rxn00497, EC 4.1.1.28, 4.1.1.53)
- H2O + N-Acetylphenylethylamine <=> Acetate + Phenethylamine (rxn05053, EC 3.5.1.85)
- Phenethylamine [inside] <=> Phenethylamine [outside] (rxn09080)
- H+ [inside] + Phenethylamine [outside] <=> H+ [outside] + Phenethylamine [inside] (rxn12533)
Consumed in:
- H2O + O2 + Phenethylamine => NH3 + H2O2 + alpha-Tolualdehyde (rxn01903, EC 1.4.3.21, 1.4.3.4)
- H2O + Phenethylamine + A <=> NH3 + alpha-Tolualdehyde + AH2 (rxn06189, EC 1.4.9.2, 1.4.99.4)
- H2O + Phenethylamine + Acceptor <=> NH3 + H+ + alpha-Tolualdehyde + Donor-H2 (rxn21898, EC 1.4.99.-)
- H2O + Phenethylamine + Sulfur-Acceptors <=> NH3 + 2 H+ + alpha-Tolualdehyde + Donor-H2 (rxn50539)
- Pyruvate + Phenethylamine <=> L-Alanine + alpha-Tolualdehyde (rxn55648)
- Acetyl-CoA + Phenethylamine <=> CoA + H+ + N-Acetylphenylethylamine (rxn56032)